iCHOv1: NUCLEOTIDE SUGAR METABOLISM
Organism: Cricetulus griseus
1 reaction and 1 gene.

1. UDP-D-glucuronate decarboxylase, Golgi apparatus, EC 4.1.1.35
   H+ + UDP-D-glucuronate → CO2 + UDP-D-xylose  (golgi apparatus)
   Genes: Uxs1